ACAA2 (Homo sapiens): relations recorded in Comparative Toxicogenomics Database
This database curates links between chemicals and genes. Its gene-to-gene pairs are inferred by rule, often only because both genes are linked to the same chemical, so the cited papers may not show a direct effect.

ACAA2 has its expression controlled by FGF2 [PMID 37664457]; PPARG [PMID 16197558].
ACAA2 is affected by 1,4-benzoquinone [PMID 32478940]; 2,2',5,5'-tetrachlorobiphenyl [PMID 36804509]; 4,4'-sulfonyldiphenol [PMID 34186270]; Arsenic Trioxide [PMID 15761015]; Bisphenol B [PMID 34186270]; CGP 52608 [PMID 28238834]; Enterolactone [PMID 19167446]; GW 4064 [PMID 30611723]; GW 7647 [PMID 30611723]; N(alpha)-methyl-L-tryptophan [PMID 31054353]; Selenium [PMID 19244175]; Vitamin E [PMID 19244175]; aflatoxin B1 [PMID 27153756]; aristolochic acid A [PMID 33212167]; atrazine [PMID 22378314]; benzo[a]pyrene [PMID 16269432]; bisphenol A [PMID 21786754, 25181051, 30903817, 31601247, 32145629, 34186270 and 1 more]; bisphenol F [PMID 34186270]; cadmium dichloride [PMID 24527689]; ciglitazone [PMID 16197558]; cisplatin [PMID 27392435]; copper(II) sulfate [PMID 19549813]; coumestrol [PMID 19167446]; cyclosporin A [PMID 20106945, 23830897, 25562108]; dioxygen [PMID 19695866].
ACAA2 is affected by disodium selenite [PMID 18175754]; diuron [PMID 35967413]; doxorubicin [PMID 26873546, 28865727, 29803840]; farnesol [PMID 30611723]; fenofibrate [PMID 25572481, 27665778, 32741897]; flavone [PMID 14750173]; genistein [PMID 22228119]; isotretinoin [PMID 20436886]; ivermectin [PMID 32959892]; methotrexate [PMID 17400583]; methylarsonous acid [PMID 23487506]; nickel atom [PMID 23195993]; obeticholic acid [PMID 27939613]; oleic acid [PMID 30611723]; ouabain [PMID 17268060]; ozone [PMID 35430440]; perfluorooctanoic acid [PMID 19162173, 26879310, 28511854, 37738295]; phenobarbital [PMID 35881160]; quercetin [PMID 21632981]; sarin [PMID 19522546]; sodium arsenite [PMID 34032870]; sunitinib [PMID 31533062]; temozolomide [PMID 31758290]; urethane [PMID 28818685]; valproic acid [PMID 29154799].
ACAA2 is in a complex with RORA.